Fkrp mouse PMID:29625576
GO-CAM causal activity model. Organism: Mus musculus.

Activities:
1. activity of Fkrp [mutant phenotype: PMID 29625576]
   occurs in: heart ventricle wall [PMID 29625576]
   is causally upstream of or within connective tissue replacement [mutant phenotype: PMID 29625576]

2. activity of Fkrp [mutant phenotype: PMID 29625576]
   occurs in: diaphragm [PMID 29625576]
   is causally upstream of or within connective tissue replacement [mutant phenotype: PMID 29625576]

3. activity of Fkrp [mutant phenotype: PMID 29625576]
   occurs in: skeletal muscle [PMID 29625576]
   is causally upstream of or within connective tissue replacement [mutant phenotype: PMID 29625576]

4. activity of Fkrp [mutant phenotype: PMID 29625576]
   is causally upstream of or within gene expression [mutant phenotype: PMID 29625576]

5. activity of Fkrp [mutant phenotype: PMID 29625576]
   is causally upstream of or within respiratory system process [mutant phenotype: PMID 29625576]

6. activity of Fkrp [mutant phenotype: PMID 29625576]
   is causally upstream of or within response to activity [mutant phenotype: PMID 29625576]

7. activity of Fkrp [mutant phenotype: PMID 29625576]
   is causally upstream of or within inflammatory response [mutant phenotype: PMID 29625576]

8. activity of Fkrp [mutant phenotype: PMID 29625576]
   is causally upstream of or within skeletal muscle tissue development [mutant phenotype: PMID 29625576]

9. activity of Fkrp [mutant phenotype: PMID 29625576]
   is causally upstream of or within skeletal muscle organ development [mutant phenotype: PMID 29625576]

Gene products: Fkrp